VASP
Type: protein
Organism: Homo sapiens
Identifier: P50552
Protein name: Vasodilator-stimulated phosphoprotein

Targets:
1. VASP up-regulates Axonal_growth_cone_formation (phenotype) (indirect). PMID 18508258
2. VASP up-regulates Neurite_outgrowth (phenotype) (indirect). PMID 18508258
3. VASP up-regulates the activity of ATIC by phosphorylation at Tyr104. PMID 18845790